Organism: Homo sapiens

Receptors in cell-cell communication lists:
- TAS2R1 (Taste receptor type 2 member 1): listed by MetaLinksDB; metabolite binding; score 900
- TAS2R10 (Taste receptor type 2 member 10): listed by MetaLinksDB; metabolite binding; score 900
- TAS2R13 (Taste receptor type 2 member 13): listed by MetaLinksDB; metabolite binding; score 900
- TAS2R14 (Taste receptor type 2 member 14): listed by MetaLinksDB; metabolite binding; score 900
- TAS2R16 (Taste receptor type 2 member 16): listed by MetaLinksDB; metabolite binding; score 900
- TAS2R19 (Taste receptor type 2 member 19): listed by MetaLinksDB; metabolite binding; score 900
- TAS2R20 (Taste receptor type 2 member 20): listed by MetaLinksDB; metabolite binding; score 900
- TAS2R3 (Taste receptor type 2 member 3): listed by MetaLinksDB; metabolite binding; score 912
- TAS2R30 (Taste receptor type 2 member 30): listed by MetaLinksDB; metabolite binding; score 900
- TAS2R31 (Taste receptor type 2 member 31): listed by MetaLinksDB; metabolite binding; score 900
- TAS2R38 (Taste receptor type 2 member 38): listed by MetaLinksDB; metabolite binding; score 900
- TAS2R39 (Taste receptor type 2 member 39): listed by MetaLinksDB; metabolite binding; score 900
- TAS2R4 (Taste receptor type 2 member 4): listed by MetaLinksDB; metabolite binding; score 900
- TAS2R40 (Taste receptor type 2 member 40): listed by MetaLinksDB; metabolite binding; score 900
- TAS2R41 (Taste receptor type 2 member 41): listed by MetaLinksDB; metabolite binding; score 900
- TAS2R42 (Taste receptor type 2 member 42): listed by MetaLinksDB; metabolite binding; score 900
- TAS2R43 (Taste receptor type 2 member 43): listed by MetaLinksDB; metabolite binding; score 900
- TAS2R46 (Taste receptor type 2 member 46): listed by MetaLinksDB; metabolite binding; score 900
- TAS2R5 (Taste receptor type 2 member 5): listed by MetaLinksDB; metabolite binding; score 900
- TAS2R50 (Taste receptor type 2 member 50): listed by MetaLinksDB; metabolite binding; score 900
- TAS2R60 (Taste receptor type 2 member 60): listed by MetaLinksDB; metabolite binding; score 900
- TAS2R7 (Taste receptor type 2 member 7): listed by MetaLinksDB; metabolite binding; score 900
- TAS2R8 (Taste receptor type 2 member 8): listed by MetaLinksDB; metabolite binding; score 900
- TAS2R9 (Taste receptor type 2 member 9): listed by MetaLinksDB; metabolite binding; score 900

Ligand: Arbutin